Reaction: 4-amino-2-methyl-5-(diphosphooxymethyl)pyrimidine + ADP = 4-amino-2-methyl-5-(phosphooxymethyl)pyrimidine + ATP
Mass and charge balanced.
Compounds:
- 4-amino-2-methyl-5-(diphosphooxymethyl)pyrimidine (MNXM1101289; chebi:57841), C6H8N3O7P2, charge -3, SMILES CC1=NC(N)=C(COP(=O)([O-])OP(=O)([O-])[O-])C=N1
- ADP (MNXM40333; chebi:456216), C10H12N5O10P2, charge -3, SMILES NC1=NC=NC2=C1N=CN2[C@@H]1O[C@H](COP(=O)([O-])OP(=O)([O-])[O-])[C@@H](O)[C@H]1O
- 4-amino-2-methyl-5-(phosphooxymethyl)pyrimidine (MNXM1104391; chebi:58354), C6H8N3O4P, charge -2, SMILES CC1=NC(N)=C(COP(=O)([O-])[O-])C=N1
- ATP (MNXM3; chebi:30616), C10H12N5O13P3, charge -4, SMILES NC1=NC=NC2=C1N=CN2[C@@H]1O[C@H](COP(=O)([O-])OP(=O)([O-])OP(=O)([O-])[O-])[C@@H](O)[C@H]1O

The same reaction in each source database:
- BiGG: 2-Methyl-4-amino-5-hydroxymethylpyrimidine diphosphate + ADP C10H12N5O10P2 = 4-Amino-2-methyl-5-phosphomethylpyrimidine + ATP C10H12N5O13P3
- BiGG: ADP C10H12N5O10P2 + 2-Methyl-4-amino-5-hydroxymethylpyrimidine diphosphate = ATP C10H12N5O13P3 + 4-Amino-2-methyl-5-phosphomethylpyrimidine
- KEGG: ATP + 4-Amino-2-methyl-5-(phosphooxymethyl)pyrimidine <=> ADP + 4-Amino-5-hydroxymethyl-2-methylpyrimidine diphosphate
- MetaCyc: 4-amino-2-methyl-5-(phosphooxymethyl)pyrimidine + ATP => 4-amino-2-methyl-5-(diphosphooxymethyl)pyrimidine + ADP
- Rhea: 4-amino-2-methyl-5-(phosphooxymethyl)pyrimidine + ATP = 4-amino-2-methyl-5-(diphosphooxymethyl)pyrimidine + ADP
- ModelSEED: ATP + 4-Amino-5-phosphomethyl-2-methylpyrimidine = ADP + 4-Amino-2-methyl-5-diphosphomethylpyrimidine

Names: Phosphomethylpyrimidine kinase; ATP:4-amino-2-methyl-5-phosphomethylpyrimidine phosphotransferase; ATP:(4-amino-2-methylpyrimidin-5-yl)methyl-phosphate phosphotransferase; Hydroxymethylpyrimidine phosphokinase; R04509; hydroxymethylpyrimidine phosphokinase; phosphomethylpyrimidine kinase; phosphomethylpyrimidinekinase; PYRIMSYN3-RXN.d; phosphooxymethylpyrimidine kinase
EC numbers: 2.7.4.7 (phosphooxymethylpyrimidine kinase)
Source identifiers: BiGG PMPK, BiGG PMPK_h, KEGG R04509, MetaCyc PYRIMSYN3-RXN, Rhea 19893, ModelSEED rxn03108, ModelSEED rxn28109
MetaNetX MNXR103045
